Pathway figure: Synthetic Methods for the Preparation of Conformationally Restricted Analogues of Nicotine
Paper: PMC8706964
